# Transit peptide
Organism: Homo sapiens
Source: UniProt keyword, keyword

Members (568):
- AADAT, AARS2, AASS, ABAT, ABCB10, ABCB7, ABCB8, ABHD10, ABHD11, ACAA1, ACAA2, ACACB, ACAD8, ACAD9, ACADL, ACADM, ACADS, ACADSB, ACADVL, ACAT1, ACO2, ACOT11, ACOT2, ACOT9, ACP6, ACSF2, ACSF3, ACSM1, ACSM2A, ACSM2B, ACSM3, ACSM4, ACSM5, ACSM6, ACSS1, ACSS3, ADCK1, ADHFE1, AFG3L2, AGMAT, AGPS, AGXT2, AIFM1, AKAP1, AKAP10, AKR7A2, ALAS1, ALAS2, ALDH1B1, ALDH1L2
- ALDH2, ALDH4A1, ALDH5A1, ALDH6A1, ALDH7A1, ALKBH7, AMT, APOOL, ARG2, ARHGAP11B, ATP5F1A, ATP5F1B, ATP5F1C, ATP5F1D, ATP5IF1, ATP5MC1, ATP5MC2, ATP5MC3, ATP5PB, ATP5PF, ATP5PO, ATPAF1, ATPAF2, AUH, BCAT2, BCKDHA, BCKDHB, BCKDK, BDH1, C10orf67, C15orf62, C1QBP, C2orf69, CA5A, CA5B, CARS2, CCDC51, CCDC70, CCDC90B, CDK5RAP1, CHCHD10, CHCHD2P9, CHDH, CIBAR1, CISD3, CKMT1A, CKMT2, CLPB, CLPP, CLPX
- CLYBL, CMPK2, COA8, COQ10A, COQ10B, COQ2, COQ3, COQ4, COQ5, COQ6, COQ7, COQ8A, COQ9, COX10, COX11, COX18, COX4I1, COX4I2, COX5A, COX5B, COX6A1, COX6A2, COX7A1, COX7A2, COX7A2L, COX7A2P2, COX7B, COX7B2, COX7C, COX8A, COX8C, CPOX, CPS1, CPT2, CS, CSKMT, CYC1, CYP11A1, CYP11B1, CYP11B2, CYP24A1, CYP27A1, CYP27B1, CYP27C1, D2HGDH, DAP3, DARS2, DBT, DECR1, DELE1
- DGLUCY, DGUOK, DHODH, DHRS2, DHTKD1, DIABLO, DLAT, DLD, DLST, DMAC2L, DMGDH, DNAJA3, DNAJC30, DNLZ, DUT, EARS2, ECH1, ECHDC2, ECHDC3, ECHS1, ECI1, ECI2, ECSIT, ELAC2, ENDOG, ERAL1, ETFA, ETFBKMT, ETFDH, ETHE1, EXOG, FAHD1, FAHD2A, FAHD2B, FAM210B, FARS2, FASTKD1, FASTKD2, FASTKD3, FASTKD5, FDX1, FDX2, FDXR, FECH, FH, FLAD1, FPGS, FTMT, FXN, GARS1
- GATB, GATD3, GATM, GCAT, GCDH, GCSH, GDF5-AS1, GFM1, GHITM, GLDC, GLRX2, GLRX5, GLS, GLS2, GLUD1, GLUD2, GOT2, GPD2, GPX4, GRPEL1, GRPEL2, GRSF1, GSR, GTPBP3, GUF1, HADH, HADHA, HADHB, HAGH, HARS2, HIBADH, HIBCH, HINT2, HMGCL, HMGCS2, HOGA1, HSPA9, HSPD1, HTD2, HTRA2, IARS2, IBA57, IDH2, IDH3A, IDH3B, IDH3G, IFI27, IMMT, ISCA1, ISCA2
- ISCU, IVD, L2HGDH, LACTB, LARS2, LDHD, LETM1, LETM2, LIAS, LIG3, LIPT1, LIPT2, LONP1, LRPPRC, LYRM2, MAIP1, MARS2, MCAT, MCCC1, MCCC2, MCCD1, MCEE, MCU, MCUB, MDH2, ME2, ME3, MECR, METAP1D, METTL15, METTL17, METTL8, MICU1, MICU2, MICU3, MIPEP, MLYCD, MMAA, MMAB, MMADHC, MMUT, MPG, MRM1, MRM2, MRM3, MRPL1, MRPL10, MRPL11, MRPL12, MRPL14
- MRPL15, MRPL16, MRPL17, MRPL18, MRPL19, MRPL2, MRPL20, MRPL21, MRPL22, MRPL24, MRPL27, MRPL28, MRPL3, MRPL30, MRPL32, MRPL33, MRPL34, MRPL35, MRPL36, MRPL37, MRPL38, MRPL40, MRPL41, MRPL42, MRPL43, MRPL44, MRPL45, MRPL46, MRPL47, MRPL48, MRPL51, MRPL52, MRPL53, MRPL54, MRPL55, MRPL58, MRPL9, MRPS11, MRPS12, MRPS15, MRPS16, MRPS17, MRPS18A, MRPS18B, MRPS18C, MRPS24, MRPS26, MRPS27, MRPS28, MRPS31
- MRPS35, MRPS7, MRPS9, MRRF, MRS2, MSRA, MSRB2, MTARC2, MTERF1, MTERF2, MTERF3, MTERF4, MTFMT, MTFR1, MTG1, MTHFD1L, MTHFD2, MTIF2, MTIF3, MTO1, MTPAP, MTRES1, MTRF1, MTRF1L, MTRFR, MYG1, NADK2, NAGS, NARS2, NAXE, NDUFA10, NDUFA9, NDUFAB1, NDUFAF1, NDUFAF2, NDUFAF5, NDUFAF6, NDUFAF7, NDUFB11, NDUFB2, NDUFB5, NDUFB8, NDUFC1, NDUFS1, NDUFS2, NDUFS3, NDUFS4, NDUFS6, NDUFS7, NDUFS8
- NDUFV1, NDUFV2, NDUFV3, NFS1, NFU1, NIPSNAP1, NIPSNAP2, NIT1, NLN, NLRX1, NME4, NNT, NOCT, NSUN4, NT5M, NTHL1, NUBPL, NUDT1, NUDT13, NUDT9, OAT, OGDH, OGDHL, OMA1, OPA1, OSGEPL1, OTC, OXA1L, OXCT1, OXCT2, OXSM, PANK2, PARL, PARS2, PC, PCCA, PCCB, PCK2, PDE12, PDF, PDHA1, PDHA2, PDHB, PDHX, PDK1, PDK2, PDK3, PDK4, PDP1, PDP2
- PDPR, PET100, PET117, PGS1, PHYH, PINK1, PISD, PITRM1, PMPCA, PMPCB, PNPT1, POLDIP2, POLG2, POLRMT, PPA2, PPIF, PPM1K, PPTC7, PRDX3, PRDX5, PRELID1, PRODH, PRORP, PTCD3, PTPMT1, PUS1, PYURF, Q6ZSR3, RARS2, RBFA, RCC1L, REXO2, RMND1, RPUSD3, RPUSD4, RSAD1, RTN4IP1, SARDH, SARM1, SARS2, SCO1, SCO2, SDHA, SDHAF2, SDHAF3, SDHAF4, SDHB, SDHC, SDHD, SECISBP2
- SELENOO, SHMT2, SIRT3, SIRT4, SIRT5, SLC25A3, SLC30A9, SLIRP, SMDT1, SOD2, SPATA19, SPG7, SQOR, SSBP1, STAR, STARD7, STOML2, SUCLA2, SUCLG1, SUCLG2, SUGCT, SUOX, SUPV3L1, TARS2, TBRG4, TDH, TEFM, TFAM, TFB1M, TFB2M, THEM4, TIMM21, TIMM29, TIMM44, TIMM50, TK2, TMEM160, TMEM65, TMEM70, TMLHE, TOP1MT, TRAP1, TRIT1, TRMT1, TRMT10C, TRMT2B, TRMT61B, TRNT1, TRUB2, TSFM
- TTC19, TUFM, TWNK, TXN2, TXNRD2, UQCC2, UQCRC1, UQCRC2, UQCRFS1, UQCRH, UQCRHL, VARS2, VWA8, WARS2, WDR81, XPNPEP3, YARS2, YRDC